Events in merozoite egress

Organism: Plasmodium falciparum 3D7
Source: Malaria Parasite Metabolic Pathways (MPMP)

Proteins in the map:
- KAHRP: PF3D7_0202000 (knob-associated histidine-rich protein)
- MSP2: PF3D7_0206800 (merozoite surface protein 2)
- PfEMP1: PfEMP1
- PLP1: PF3D7_0408700 (perforin-like protein 1)
- SERA6 (EC 3.4.22.-): PF3D7_0207500 (serine repeat antigen 6)
- SUB1 (EC 3.4.21.62): PF3D7_0507500 (subtilisin-like protease 1)

Category: Cell-Cell Interactions > Motility
